Organism: Bacteria and Archaea
Source: COG database 2024

Orthologous groups:
- NqrD: Na+-transporting NADH:ubiquinone oxidoreductase, subunit NqrD (COG1347; category energy production and conversion; PDB 4P6V)
- NqrA: Na+-transporting NADH:ubiquinone oxidoreductase, subunit NqrA (COG1726; category energy production and conversion; PDB 4P6V)
- NqrB: Na+-transporting NADH:ubiquinone oxidoreductase, subunit NqrB (COG1805; category energy production and conversion; PDB 4P6V)
- NqrE: Na+-transporting NADH:ubiquinone oxidoreductase, subunit NqrE (COG2209; category energy production and conversion; PDB 4P6V)
- NqrC: Na+-transporting NADH:ubiquinone oxidoreductase, subunit NqrC (COG2869; category energy production and conversion; PDB 4P6V)
- NqrF: Na+-transporting NADH:ubiquinone oxidoreductase, subunit NqrF (COG2871; category energy production and conversion; PDB 4P6V)
- NqrM: Na+-NQR maturation protein NqrM (COG2991; category energy production and conversion, posttranslational modification, protein turnover, chaperones; PMID 26644436)

Pathway or functional system: Na+-translocating NADH dehydrogenase
